Hemagglutinin-neuraminidase (gene HN, UniProt P16071, HMDBP14254)

Organism: HPIV-1 (human/Washington/1957)
EC: 3.2.1.18
Specific function: Attaches the virus to sialic acid-containing cell receptors and thereby initiating infection. Binding of HN protein to the receptor induces a conformational change that allows the F protein to trigger virion/cell membranes fusion (By similarity).Neuraminidase activity ensures the efficient spread of the virus by dissociating the mature virions from the neuraminic acid containing glycoproteins.
Domains: HN (PF00423)

Gene Ontology:
Biological process: viral entry into host cell; virion attachment to host cell
Cellular component: integral to membrane; viral envelope; host cell plasma membrane; virion membrane
Molecular function: exo-alpha-(2->3)-sialidase activity; exo-alpha-(2->6)-sialidase activity; exo-alpha-(2->8)-sialidase activity; host cell surface receptor binding

References:
PMID 1689918